Tnfrsf13b: innate immunity interactions
Curated in InnateDB. Organism: Mus musculus.

Caml interacts with Tnfrsf13b (physical association). anti bait coimmunoprecipitation, B cell, spleen, PMID 20676093
Irak4 interacts with Tnfrsf13b (physical association). anti bait coimmunoprecipitation, B cell, spleen, PMID 20676093
Tnfrsf13b interacts with Myd88 (physical association). anti bait coimmunoprecipitation, B cell, spleen, PMID 20676093
Tnfrsf13b interacts with Traf5 (physical association). anti bait coimmunoprecipitation, B cell, spleen, PMID 20676093
Tnfrsf13b interacts with Traf6 (physical association). anti bait coimmunoprecipitation, B cell, spleen, PMID 20676093
Traf2 interacts with Tnfrsf13b (physical association). anti bait coimmunoprecipitation, B cell, spleen, PMID 20676093